Effect of glucocorticoids (GC) on monocyte/macrophages
Revisiting steroidogenesis and its role in immune regulation with the advanced tools and technologies. Soura Chakraborty, et al. Genes Immun. 2021;22(3):125-140. PMC8277576, F3

A GCs penetrate the plasma membrane and bound to the glucocorticoid receptor (GR) in the cytoplasm. The GC/GR complex is then transported to the nucleus and exert its effect by binding positive glucocorticoid response element (pGRE) or negative glucocorticoid response element (nGRE) and upregulate or downregulate the corresponding genes, respectively. Upregulated expression of IκBα impedes the effect of NF-κB. The signaling pathway through membrane-bound glucocorticoid receptor (mGR) is still unexplored. B GCs play contrasting roles on monocytes/macrophages in a context-dependent manner, depending upon their level and time of exposure. High level of GC is anti-inflammatory and immunosuppressive, while a low level of GC facilitates macrophage polarization into pro-inflammatory phenotypes. All these phenomena are also influenced by cytokines present in the milieu. (Figure created with BioRender.com).
